Organism: not recorded

## Reactions catalysed
Adenosine triphosphate + Riboflavin => Adenosine diphosphate + Flavin Mononucleotide

Enzyme or complex: Riboflavin kinase (RCG48018, Rfk, UniProt Q6AYA7)